MNXR119164: 2-chloroacrylate reductase

Reaction: (R)-lactate (MNXM1371362) + H(+) (MNXM1) + chloride (MNXM735978) = (S)-2-chloropropanoate (MNXM732046) + H2O (WATER)
Mass and charge balanced.
Compounds:
- (R)-lactate (MNXM1371362; chebi:16004), C3H5O3, charge -1, SMILES C[C@@H](O)C(=O)[O-]
- H(+) (MNXM1; mnx:PROTON), H, charge 1, SMILES [H+]
- chloride (MNXM735978; chebi:17996), Cl, charge -1, SMILES [Cl-]
- (S)-2-chloropropanoate (MNXM732046; chebi:73934), C3H4ClO2, charge -1, SMILES C[C@H](Cl)C(=O)[O-]
- H2O (WATER; mnx:WATER), H2O, charge 0, SMILES [H]O[H]
EC numbers: 3.8.1.2 ((S)-2-haloacid dehalogenase)

The same reaction in each source database:
- MetaCyc RXN-15138 (2-chloroacrylate reductase): (S)-2-chloropropanoate + H2O => (R)-lactate + chloride + H+
- Rhea 67956: (S)-2-chloropropanoate + H2O = (R)-lactate + chloride + H(+)
- ModelSEED rxn41839 (2-chloroacrylate reductase): H2O + (S)-2-Chloropropanoate = H+ + Cl- + D-Lactate
